Pathway figure: Clinical pathway for diagnosis of community-acquired pneumonia
Paper: Clinical assessment and biomarkers for the detection of bacterial community-acquired pneumonia in children and adults: a protocol for systematic review of diagnostic accuracy. Jefferson Daniel, et al. Syst Rev. 2026;15(NA). PMC13141618, F1

Caption: Clinical pathway for diagnosis of community-acquired pneumonia. Abbreviations: CAP: Community-acquired Pneumonia; ESR: Erythrocyte Sedimentation Rate; CRP: C-reactive Protein; PCR: Polymerase chain reaction; PTB: Pulmonary tuberculosis; HIV: Human immunodeficiency virus; CXR: Chest X-ray; mWRD: molecular WHO recommended rapid diagnostic tests; TB-LAMP: Loop-mediated isothermal amplification; Xpert: Xpert MTB/RIF or Xpert Ultra assays; Truenat: Truenat MTB or Truenat MTB Plus assays
